Compound-key target-core pathway
Exploring the mechanism of action of Shuangyang houbitong granules in the treatment of acute pharyngitis based on network pharmacology and molecular docking. Jiying Zhou, et al. Medicine (Baltimore). 2024 Mar 29;103(13). PMC10977574, F8

Compound-key target-core pathway. In the network, the diamond symbolizes the core pathway, circle represents the key target, and V-shape represents the drug component

Possible Homo sapiens genes, matched automatically to the figure's text: LCK, MMP2, GZMB, PTK2, FLT4, AKT3, TRPV1, REN, PGR, BTK, NGFR, TSPO, MYLK, CTSC, CHRM2, RET, ITGAL, MAPT, PPARD, FGFR3, ALK, PIGS, ACHE, CTSH, SNCA, FGR, TNF, PDGFRA, PPARA, PLAU, VEGFA, BRAF, DPP4, CCKAR, JAK3, JAK2, OXTR, EDNRA, CDK5, NRK, FURIN, ATM, CXCR4, CTSD, XIAP
